Effects of Alethea and salinity on proline and polyamine biosynthesis. Pathway diagram illustrating conversion of arginine and glutamate to ornithine and thence proline
Reduction of photosynthetic sensitivity in response to abiotic stress in tomato is mediated by a new generation plant activator. Jason J Wargent, et al. BMC Plant Biol. 2013;13:108-108. PMC3733976, F8

Effects of Alethea and salinity on proline and polyamine biosynthesis. Pathway diagram illustrating conversion of arginine and glutamate to ornithine and thence proline. Significant transcriptional effects of Alethea and salinity on genes encoding relevant enzymes (italics) are shown as red arrows for up-regulation and blue bars for down-regulation.
